Reaction: H2O + 4-Guanidino-2-nitrophenylacetate <-> Urea + 4-Amino-2-nitrophenylacetate (SABIO-RK)
MetaNetX Reaction: MNXR133821

Rattus norvegicus: arginase (EC 3.5.3.1), Arg1 (P07824). Source: Synthesis and evaluation of alternative substrates for arginase (PMID 12020133).
  H2O + 4-Guanidino-2-nitrophenylacetate => Urea + 4-Amino-2-nitrophenylacetate; tissue liver; recombinant; pH 9; concentration(4-Guanidino-2-nitrophenylacetate) 2e-05 to 0.0025 M, concentration(unknown compound) 0.0246 mg/ml, kcat 0.09 ± 0.003333 s^-1, Km(4-Guanidino-2-nitrophenylacetate) 1e-05 ± 2e-06 M, kcat/Km(4-Guanidino-2-nitrophenylacetate) 9000 M^-1 s^-1